[Protein-PII] uridylyltransferase (glnD, b0167, UniProt P27249); also called PII uridylyl-transferase, UTase, Uridylyl-removing enzyme

Organism: Escherichia coli K-12 MG1655
EC: 2.7.7.59, 3.1.4.-
General function: Involved in amino acid binding
Specific function: Modifies, by uridylylation or deuridylylation the PII (glnB) regulatory protein

Reactions:
Uridine triphosphate + [Protein-PII] <=> Pyrophosphate + Uridylyl-[protein-PII]
Uridine triphosphate + [protein-PII] => Pyrophosphate + uridylyl-[protein-PII]

Metabolites:
Pyrophosphate; Uridine triphosphate

Gene Ontology:
Function: amino acid binding; binding; carboxylic acid binding; catalytic activity; nucleotidyltransferase activity; transferase activity; transferase activity, transferring phosphorus-containing groups; uridylyltransferase activity; [protein-PII] uridylyltransferase activity
Process: metabolic process; nitrogen compound metabolic process

References:
PMID 9278503, PMID 8202364, PMID 16738553, PMID 8412694